MNXR130697: reaction in the MetaNetX namespace

Reaction: L-glutamine hydroxamate (MNXM147132) + NH4(+) (MNXM729302) = H(+) (MNXM1) + L-glutamine (MNXM37) + hydroxylamine (MNXM730229)
Mass and charge balanced.
Compounds:
- L-glutamine hydroxamate (MNXM147132; chebi:85433), C5H10N2O4, charge 0, SMILES [NH3+][C@@H](CCC(=O)NO)C(=O)[O-]
- NH4(+) (MNXM729302; chebi:28938), H4N, charge 1, SMILES [H][N+]([H])([H])[H]
- H(+) (MNXM1; mnx:PROTON), H, charge 1, SMILES [H+]
- L-glutamine (MNXM37; chebi:58359), C5H10N2O3, charge 0, SMILES NC(=O)CC[C@H]([NH3+])C(=O)[O-]
- hydroxylamine (MNXM730229; chebi:15429), H3NO, charge 0, SMILES [H]ON([H])[H]
EC numbers: 2.3.2.2 (gamma-glutamyltransferase); 6.3.1.2 (glutamine synthetase)

The same reaction in each source database:
- SABIO-RK 11669: L-Glutamine + Hydroxylamine = NH3 + L-gamma-Glutamyl hydroxamate
